# The Peroxysomal Membrane Porin 4 (PxMP4) Family (TC 1.B.69)

Transporter Classification Database family. Class 1: Channels/Pores; subclass 1.B: β-Barrel Porins. Superfamily: Outer Membrane Pore-forming Protein IV (OMPP-IV) Superfamily. 13 transport systems.

1.B.69.1.1  PxMP4 or MPM24 of 212 aas and 4 TMSs.
Example: PxMP4 of Homo sapiens [Animals]
Substrates: molecule
Protein: PXMP4 (Q9Y6I8) - Peroxisomal membrane protein 4 - Homo sapiens (Human) - 3 TMS - Peroxisome membrane / Multi-pass membrane protein

1.B.69.1.2  PMP24 of 226 aas and 4 TMSs.
Example: PMP24 of Leishmania mexicana [Protozoans]
Substrates: molecule
Protein: LMXM_26_2400 (E9AYM1) - Putative peroxisomal membrane protein 4 - Leishmania mexicana (strain MHOM/GT/2001/U1103) - 4 TMS

1.B.69.1.3  PMP24 of 216 aas.
Example: PMP24 of Acanthamoeba castellanii [Amoeba]
Substrates: molecule
Protein: ACA1_198550 (L8H2D6) - Uncharacterized protein - Acanthamoeba castellanii str. Neff - 5 TMS

1.B.69.1.4  PMP24 of 217 aas.
Example: PMP24 of Aspergillus niger [Fungi]
Substrates: molecule
Protein: A2R8R0 - Similarity to hypothetical protein PMP24 - Mus musculus - Aspergillus niger (strain CBS 513.88 / FGSC A1513) - 4 TMS

1.B.69.1.5  Uncharacterized protein of 230 aas and 3 TMSs
Example: UP of Polysphondylium pallidum (Cellular slime mold) [Amoebozoa]
Protein: D3BBH6 - Uncharacterized protein - Polysphondylium pallidum (Cellular slime mold) - 4 TMS

1.B.69.1.6  Uncharacterized protein of 211 TMSs
Example: UP of Laccaria bicolor [Fungi]
Protein: B0CP94 - Predicted protein - Laccaria bicolor (strain S238N-H82 / ATCC MYA-4686) (Bicoloured deceiver) - 4 TMS

1.B.69.1.7  Uncharacterized protein of 202 aas and 4 TMSs
Example: UP of Paramecium tetraurelia [Alveolata (ciliates)]
Protein: GSPATT00032066001 (A0BTG7) - Chromosome undetermined scaffold_127, whole genome shotgun sequence - Paramecium tetraurelia - 4 TMS

1.B.69.1.8  Uncharacterized protein of 248 aas and 3 TMSs
Example: UP of Ustilago maydis [Fungi]
Protein: Q4PEM6 - Predicted protein - Ustilago maydis (strain 521 / FGSC 9021) (Corn smut fungus) - 3 TMS

1.B.69.2.1  Putative internally duplicated porin of 555 aas with each half probably having 4 TMSs.
Example: Sorghum bicolor (Sorghum) (Sorghum vulgare) [Plants]
Substrates: molecule
Protein: C5X9A4 - Putative uncharacterized protein Sb02g033990 - Sorghum bicolor (Sorghum) - 5 TMS

1.B.69.2.2  Uncharacterized protein of 559 aas
Example: UP of Brachypodium distachyon (Purple false brome) (Trachynia distachya) [Plants]
Protein: LOC100840706 (I1GU95) - Uncharacterized protein - Brachypodium distachyon (Purple false brome) - 5 TMS

1.B.69.2.3  Internally duplicated putative porin of 513 aas and 8 - 10 TMSs.
Example: UP of Cladophialophora psammophila [Fungi]
Substrates: molecule
Protein: W9WL67 - Uncharacterized protein - Cladophialophora psammophila CBS 110553 - 8 TMS

1.B.69.2.4  Uncharacterized protein of 513 aas and ~8 TMSs.
Example: UP of Leishmania donovani [Euglenozoa]
Protein: E9BDN5 - Leishmania donovani BPK282A1 complete genome, chromosome 18 - Leishmania donovani (strain BPK282A1) - 5 TMS

1.B.69.2.5  Uncharacterized protein of 453 aas and 9 TMSs.
Example: UP of Xenopus laevis (African clawed frog) [Animals]
Protein: tmem135 (Q6GQ39) - Transmembrane protein 135 - Xenopus laevis (African clawed frog) - 9 TMS - Membrane / Multi-pass membrane protein